Butanoate metabolism (ec00650)

Organism: Escherichia coli K-12 MG1655
Source: ECMDB

Proteins
4-aminobutyrate aminotransferase (gabT, b2662, P22256); 4-aminobutyrate aminotransferase_ (puuE, b1302, P50457); Acetaldehyde dehydrogenase (mhpF, b0351, P77580); Acetate CoA-transferase subunit alpha (atoD, b2221, P76458); Acetate CoA-transferase subunit beta (atoA, b2222, P76459); Acetolactate synthase isozyme 1 large subunit (ilvB, b3671, P08142); Acetolactate synthase isozyme 1 small subunit (ilvN, b3670, P0ADF8); Acetolactate synthase isozyme 2 small subunit (ilvM, b3769, P0ADG1); Acetolactate synthase isozyme 3 large subunit (ilvI, b0077, P00893); Acetolactate synthase isozyme 3 small subunit (ilvH, b0078, P00894); Acetyl-CoA acetyltransferase (atoB, b2224, P76461); Aldehyde dehydrogenase-like protein yneI (yneI, b1525, P76149); Aldehyde-alcohol dehydrogenase (adhE, b1241, P0A9Q7); D-malate dehydrogenase [decarboxylating] (dmlA, b1800, P76251); Fatty acid oxidation complex subunit alpha (fadB, b3846, P21177); Fatty acid oxidation complex subunit alpha_ (fadJ, b2341, P77399); Formate acetyltransferase 1 (pflB, b0903, P09373); Formate acetyltransferase 2 (pflD, b3951, P32674); Fumarate reductase flavoprotein subunit (frdA, b4154, P00363); Fumarate reductase iron-sulfur subunit (frdB, b4153, P0AC47); Glutamate decarboxylase alpha (gadA, b3517, P69908); Glutamate decarboxylase beta (gadB, b1493, P69910); Keto-acid formate acetyltransferase (tdcE, b3114, P42632); Probable 3-hydroxybutyryl-CoA dehydrogenase (paaH, b1395, P76083); Probable acetyl-CoA acetyltransferase (yqeF, b2844, Q46939); Probable enoyl-CoA hydratase paaF (paaF, b1393, P76082); Probable enoyl-CoA hydratase paaG (paaG, b1394, P77467); Probable pyruvate-flavodoxin oxidoreductase (ydbK, b1378, P52647); Putative formate acetyltransferase 3 (ybiW, b0823, P75793); Pyruvate dehydrogenase E1 component (aceE, b0114, P0AFG8); Succinate dehydrogenase flavoprotein subunit (sdhA, b0723, P0AC41); Succinate dehydrogenase iron-sulfur subunit (sdhB, b0724, P07014); Succinate-semialdehyde dehydrogenase [NADP+] (gabD, b2661, P25526); Uncharacterized oxidoreductase yihU (yihU, b3882, P0A9V8)

Metabolites
(R)-Malate; 2-(1,2-Epoxy-1,2-dihydrophenyl)acetyl-CoA; 2-Acetolactate; 2-Hydroxy-3-oxosuccinate; 2-Oxepin-2(3H)-ylideneacetyl-CoA; 3-Hydroxybutyryl-CoA; 3-Oxoacyl-CoA; 4-Hydroxybutanoic acid; Acetaldehyde; Acetic acid; Acetoacetic acid; Acetoacetyl-CoA; Acetyl-CoA; Aldehyde; Butanal; Butyric acid; Carbon dioxide; Coenzyme A; Crotonoyl-CoA; Formic acid; Fumaric acid; Hydrogen ion; Hydroquinone; Ketone; L-Glutamate; NAD; NADH; NADP; NADPH; Oxoglutaric acid; Pyruvic acid; Quinone; Secondary alcohol; Succinic acid; Succinic acid semialdehyde; Tartaric acid; Thiamine pyrophosphate; Water; alpha-Ketoglutarate; gamma-Aminobutyric acid; trans-2,3-Dehydroacyl-CoA

Reactions of these enzymes among the pathway's metabolites
1. 2 Acetyl-CoA <=> Acetoacetyl-CoA + Coenzyme A (R00238; PMID 21988831); enzyme: Acetyl-CoA acetyltransferase (atoB), Probable acetyl-CoA acetyltransferase (yqeF)
2. 2-(1,2-Epoxy-1,2-dihydrophenyl)acetyl-CoA <=> 2-Oxepin-2(3H)-ylideneacetyl-CoA; enzyme: Probable enoyl-CoA hydratase paaG (paaG)
3. 2-Acetolactate + Carbon dioxide <=> 2 Pyruvic acid (R00006; PMID 22102590); enzyme: Acetolactate synthase isozyme 1 large subunit (ilvB), Acetolactate synthase isozyme 1 small subunit (ilvN), Acetolactate synthase isozyme 2 small subunit (ilvM), Acetolactate synthase isozyme 3 large subunit (ilvI), Acetolactate synthase isozyme 3 small subunit (ilvH)
4. 2 Pyruvic acid => 2-Acetolactate + Carbon dioxide (R00006; PMID 22102590); enzyme: Acetolactate synthase isozyme 1 large subunit (ilvB), Acetolactate synthase isozyme 1 small subunit (ilvN), Acetolactate synthase isozyme 2 small subunit (ilvM), Acetolactate synthase isozyme 3 large subunit (ilvI), Acetolactate synthase isozyme 3 small subunit (ilvH)
5. 3-Hydroxybutyryl-CoA <=> Crotonoyl-CoA + Water (PMID 21988831); enzyme: Fatty acid oxidation complex subunit alpha (fadB), Fatty acid oxidation complex subunit alpha_ (fadJ)
6. Crotonoyl-CoA => Water + 3-Hydroxybutyryl-CoA; enzyme: Probable enoyl-CoA hydratase paaF (paaF)
7. 3-Hydroxybutyryl-CoA => Crotonoyl-CoA; enzyme: Fatty acid oxidation complex subunit alpha_ (fadJ)
8. 3-Hydroxybutyryl-CoA + NAD => NADH + Hydrogen ion + Acetoacetyl-CoA; enzyme: Probable enoyl-CoA hydratase paaF (paaF)